# Rex regulon

Organism: Ruminococcus lactaris ATCC 29176
Source: RegPrecise 3
Regulator type: Transcription factor
Regulation mode: repressor
Size: 9 genes in 7 operons
Method: comparative genomics reconstruction; positions are relative to the first gene's start codon

Regulated operons:
Operon stpK
  Site: ATGTTAAAAAAATAACAA at -157 (score 5.5)
  stpK (RUMLAC_02581): Mn2+-dependent serine/threonine protein kinase
Operon adhE
  Sites: GTGTTAAATTATTAACAA at -63 (score 5.4); TTGACAATTTATTAACGA at -37 (score 4.9)
  adhE (RUMLAC_02580): Alcohol dehydrogenase (EC 1.1.1.1), Fe-dependent; Acetaldehyde dehydrogenase (EC 1.2.1.10)
Operon por
  Site: TTGTGAAAAAATTATCAT at -179 (score 5.1)
  por (RUMLAC_01487): Pyruvate-flavodoxin oxidoreductase (EC 1.2.7.-)
Operon pfkA
  Site: TTGATAAAAAATAGACAA at -61 (score 4.9)
  pfkA (RUMLAC_02728): 6-phosphofructokinase (EC 2.7.1.11)
Operon aroE-kefA-aroD
  Site: TTGTTTGATAATTAACAA at -111 (score 4.8)
  aroE (RUMLAC_00224): Shikimate/quinate 5-dehydrogenase I beta (EC 1.1.1.282)
  kefA (RUMLAC_00223): potassium efflux system KefA
  aroD (RUMLAC_00222): 3-dehydroquinate dehydratase I (EC 4.2.1.10)
Operon ladH
  Site: TTGTTAAAATAAAGACAT at -67 (score 4.7)
  ladH (RUMLAC_00614): Lactaldehyde reductase (EC 1.1.1.77)
Operon gap
  Site: TTGATGAATTCTTAACAA at -96 (score 4.6)
  gap (RUMLAC_01918): NAD-dependent glyceraldehyde-3-phosphate dehydrogenase (EC 1.2.1.12)

Biological process: Energy metabolism
Effector: NADH
Regulator family: Rex
Regulator locus tag: RUMLAC_02084
Regulog: Rex - Clostridia-3
